Pathway: gluconeogenesis
Organism: Prochlorococcus marinus (strain MIT 9515)

Class: Carbohydrate biosynthesis

Member: Glucose-6-phosphate isomerase, gene pgi (P9515_09721), UniProt A2BWL8, EC 5.3.1.9
  alpha-D-glucose 6-phosphate = beta-D-fructose 6-phosphate [RHEA:11816]
  Location: Cytoplasm
  Evidence for the pathway: by sequence model
Member: Triosephosphate isomerase, gene tpiA (P9515_09041), UniProt A2BWF0, EC 5.3.1.1
  D-glyceraldehyde 3-phosphate = dihydroxyacetone phosphate [RHEA:18585]
  Location: Cytoplasm
  Function: Involved in the gluconeogenesis. Catalyzes stereospecifically the conversion of dihydroxyacetone phosphate (DHAP) to D-glyceraldehyde-3-phosphate (G3P).
  Evidence for the pathway: by sequence model
